Regulon: YufM regulon
Species: Bacillus subtilis 168
Database: DBTBS 4.1
Description: two-component system: YufL/YufM(MalK/MalR)
Positions: relative to the transcription start

Activated targets (3):
- maeN, Na+/malate symporter: SigA promoter, site GACCCCCTTAATTTAATTGTTTATTAGTTTTTTAACTTAAAAAAATATGAAGTG at -86:-23, Tanaka K, et al. (2003): RG NB PE FT; yflS yflS None Positive 829281..829336 -101:-47 (from translation start site) AACCTTTGTGTTTTTTAATTAATTAAAATGTTTATTAACTTAGTTAAGGAGTAGAA Tanaka K, et al. (2003): RG NB PE FT
Operon ywkAB
  - ywkA: SigA promoter, site AATATTCAATTAAAAAATTTAAATAAGTATATTAAAAAATTAAGTAATTTTCTTCTCTTGAAT at -88:-30, Doan T, et al. (2003): NB PE RG FT
  - ywkB, putative metabolite transporter
